SGCA: pathway-derived functional interactions
Reactome functional interaction network. Organism: Homo sapiens.

- SGCA is functionally linked, without direction, to [same complex, shared input] AGRN, DAG1, DMD, DTNA, DTNB, HSPG2, LAMA1, LAMA2, LAMB1, LAMC1, SGCB, SGCD, SGCG, SGCZ, SNTA1, SNTB1, SNTB2, SNTG2, SSPN, UTRN.
- SGCA is functionally linked, without direction, to [same complex] SGCE.